Pathway: AMP biosynthesis via de novo pathway
Organism: Leishmania braziliensis

Class: Purine metabolism

Sub-pathway: AMP from IMP
Step 1 of 2: Adenylosuccinate synthetase, gene LbrM13_V2.0970, UniProt A4H7A3, EC 6.3.4.4
  IMP + L-aspartate + GTP = N(6)-(1,2-dicarboxyethyl)-AMP + GDP + phosphate + 2 H(+) [RHEA:15753]
  Cofactors: Mg(2+)
  Location: Cytoplasm
  Evidence for the pathway: by sequence model
